Text mining of the figure suggests these Homo sapiens genes: HMGB1, TLR2, TLR4, MYD88, MTOR, PINK1, SIRT6

Caption: The dual role of HMGB1 in chemoresistance. HMGB1-dependent autophagy promotes chemoresistance in three ways: nuclear HMGB1 upregulates the expression of HSP27, cytoplasmic HMGB1 activates the Beclin-1/PI3K-III complex, and extracellular HMGB1 binds to RAGE. Chemotherapy also activates SIRT6/PARP1 and promotes HMGB1 acetylation and translocation, inducing autophagy. HMGB1 inhibits apoptosis to enhance chemoresistance by inhibiting the caspase3/9 pathway and inducing Bcl-2 release. In contrast, HMGB1 induces tumor cell senescence to improve chemotherapy. HMGB1 binds to TLR2/4 and then activates the NF-κB signaling pathway, inducing p53-dependent cellular senescence. HMGB1 can also induce apoptosis-to-senescence in tumor cells
Paper: High mobility group box 1 (HMGB1): a pivotal regulator of hematopoietic malignancies. Shunling Yuan, et al. J Hematol Oncol. 2020;13:91. PMC7359022, Fig. 4
Pathway figure: Dual role of HMGB1 in chemoresistance
